MIBiG BGC0000597: SWA-2138

Organism: Streptomyces sp. e14 (NCBI taxon 645465)
Biosynthetic class: ribosomal, RiPP (RiPP type Proteusin)
Locus: NZ_GG753626.1, positions 1489807-1500652
Annotation: completeness complete, quality questionable.

Compounds
- SWA-2138

Genes, in cluster order
- SSTG_01176: FAD binding domain. role: scaffold biosynthesis
- SSTG_RS06145 (WP_009188435.1): SMP-30/gluconolactonase/LRE family protein. EC 3.1.1.99
- SSTG_RS06150 (WP_009188436.1): IclR family transcriptional regulator. predicted role: regulatory
- SSTG_RS06155 (WP_043261715.1): hypothetical protein
- SSTG_RS06160: acyl-CoA synthetase. predicted role: biosynthetic, additional; domains AMP-binding
- SSTG_01180: acyl-CoA synthetase. role: scaffold biosynthesis; domain order AMP-binding
- SSTG_01181: peptidase S8. predicted role: biosynthetic, additional; domains Peptidase_S8
- SSTG_RS06165 (WP_043260784.1): S8 family serine peptidase. predicted role: biosynthetic, additional; domains Peptidase_S8
- SSTG_RS06170 (WP_009188440.1): rod shape-determining protein

References: PMID 21983601